# PdxR - Enterococcaceae

Organism: Enterococcaceae
Source: RegPrecise 3
Regulator type: Transcription factor
Genomes: Enterococcus faecalis V583 (6 genes); Enterococcus faecium DO (3 genes)
Most common sites: AATTGGCTG-(10)-CAGTCAATT, AATTGGCTG-(10)-AAGCCAATT, AACTGGATT-(10)-CATCCAATT, AAGTGGCTG-(10)-CTGCCAATT, AATTGGATG-(10)-ATGCCAATT

Regulated gene orthologs, most conserved first:
- pdxK2 (Novel pyridoxal kinase, thiD family (EC 2.7.1.35)): 2 of 2 genomes (EF1969, EfaeDRAFT_2581)
- pdxU2 (Substrate-specific component PdxU2 of predicted pyridoxin-related ECF transporter): 2 of 2 genomes (EF1968, EfaeDRAFT_2582)
- COG4475 (Hypothetical protein ywlG): 2 of 2 genomes (EF1967, EfaeDRAFT_2583)
- pdxK (Novel pyridoxal kinase, ThiD family (EC 2.7.1.35)): 1 of 2 genomes (EF0202)
- pdxR (Predicted transcriptional regulator of pyridoxine metabolism, GntR family): 1 of 2 genomes (EF2426)

Biological process: Pyridoxine biosynthesis
Effector: Pyridoxal-5-phosphate
Regulator family: GntR/MocR
